Automatic matches of the figure's words to Homo sapiens gene names (unchecked): HAGLR, AIR, AIRN, LSAMP, LAMP3, DAND5

Caption: Schematic illustrate the synthesis pathway and activation mechanism of the prepared carbon soot
Paper: Electrochemical studies on Cocos nucifera (coconut hair oil) derived carbon soot as an electrode material for EDLC application using non-aqueous NaPF6 electrolyte. Anurag Tyagi, et al. Sci Rep. 2026;16(NA). PMC13076625, F2
Pathway figure: Electrochemical studies on Cocos nucifera (coconut hair oil) derived carbon soot as an electrode material for EDLC application using non-aqueous NaPF6 electrolyte
